Functional roles, each with the reactions it catalyses.

NAD(P) transhydrogenase alpha subunit (EC 1.6.1.2)
  rxn00083: NAD + NADPH <=> NADH + NADP
  rxn10125: NADH [inside] + NADP [inside] + 2 H+ [outside] <=> NAD [inside] + NADPH [inside] + 2 H+ [inside]
NAD(P) transhydrogenase subunit beta (EC 1.6.1.2)
  rxn00083: NAD + NADPH <=> NADH + NADP
  rxn10125: NADH [inside] + NADP [inside] + 2 H+ [outside] <=> NAD [inside] + NADPH [inside] + 2 H+ [inside]
Formate dehydrogenase N beta subunit (EC 1.2.1.2)
  rxn00371: NAD + Formate <=> NADH + CO2
  rxn10114: Formate [inside] + 3 H+ [inside] + Ubiquinone-8 [inside] => CO2 [inside] + 2 H+ [outside] + Ubiquinol-8 [inside]
Formate dehydrogenase N gamma subunit (EC 1.2.1.2)
  rxn00371: NAD + Formate <=> NADH + CO2
  rxn10114: Formate [inside] + 3 H+ [inside] + Ubiquinone-8 [inside] => CO2 [inside] + 2 H+ [outside] + Ubiquinol-8 [inside]
Formate dehydrogenase O beta subunit (EC 1.2.1.2)
  rxn00371: NAD + Formate <=> NADH + CO2
  rxn10114: Formate [inside] + 3 H+ [inside] + Ubiquinone-8 [inside] => CO2 [inside] + 2 H+ [outside] + Ubiquinol-8 [inside]
Formate dehydrogenase O gamma subunit (EC 1.2.1.2)
  rxn00371: NAD + Formate <=> NADH + CO2
  rxn10114: Formate [inside] + 3 H+ [inside] + Ubiquinone-8 [inside] => CO2 [inside] + 2 H+ [outside] + Ubiquinol-8 [inside]
Long-chain-fatty-acid--CoA ligase (EC 6.2.1.3)
  rxn00947: ATP + CoA + Palmitate <=> PPi + AMP + Palmitoyl-CoA
  rxn00988: ATP + CoA + Acetoacetate <=> PPi + AMP + Acetoacetyl-CoA
  rxn05247: ATP + CoA + H+ + fa1 <=> PPi + AMP + fa1coa
  rxn05248: ATP + CoA + H+ + fa4 <=> PPi + AMP + fa4coa
  rxn05249: ATP + CoA + H+ + fa3 <=> PPi + AMP + fa3coa
  rxn05250: ATP + CoA + H+ + fa6 <=> PPi + AMP + fa6coa
  rxn05251: ATP + CoA + H+ + fa12 <=> PPi + AMP + fa12coa
  rxn05252: ATP + CoA + H+ + fa11 <=> PPi + AMP + fa11coa
  rxn05736: ATP + CoA + Myristic acid <=> PPi + AMP + Myristoyl-CoA
  rxn09448: ATP + CoA + H+ + octadecenoate <=> PPi + AMP + Octadecenoyl-CoA
  rxn09449: ATP + CoA + ocdca <=> PPi + AMP + strcoa
  rxn09450: ATP + CoA + H+ + hexadecenoate <=> PPi + AMP + Hexadecenoyl-CoA
PTS system, trehalose-specific IIB component (EC 2.7.1.69)
  rxn02005: Phosphoenolpyruvate [inside] + TRHL [outside] => Pyruvate [inside] + Trehalose 6-phosphate [inside]
PTS system, trehalose-specific IIC component (EC 2.7.1.69)
  rxn02005: Phosphoenolpyruvate [inside] + TRHL [outside] => Pyruvate [inside] + Trehalose 6-phosphate [inside]
Phosphocarrier protein of PTS system
  rxn02005: Phosphoenolpyruvate [inside] + TRHL [outside] => Pyruvate [inside] + Trehalose 6-phosphate [inside]
  rxn05226: D-Glucose [outside] + Phosphoenolpyruvate [inside] => Pyruvate [inside] + D-glucose-6-phosphate [inside]
  rxn05485: Phosphoenolpyruvate [inside] + N-Acetyl-D-glucosamine [outside] <=> Pyruvate [inside] + N-Acetyl-D-glucosamine 6-phosphate [inside]
  rxn05501: Phosphoenolpyruvate [inside] + Ursin [outside] => Pyruvate [inside] + Arbutin-6P [inside]
  rxn05560: Phosphoenolpyruvate [inside] + D-Fructose [outside] => Pyruvate [inside] + D-fructose-1-phosphate [inside]
  rxn05567: Phosphoenolpyruvate [inside] + Dulcose [outside] <=> Pyruvate [inside] + Galactitol 1-phosphate [inside]
  rxn05569: Phosphoenolpyruvate [inside] + GLUM [outside] <=> Pyruvate [inside] + D-Glucosamine phosphate [inside]
  rxn05607: Phosphoenolpyruvate [inside] + Maltose [outside] => Pyruvate [inside] + maltose-6-phosphate [inside]
  rxn05610: Phosphoenolpyruvate [inside] + D-Mannose [outside] => Pyruvate [inside] + D-mannose-6-phosphate [inside]
  rxn05617: Phosphoenolpyruvate [inside] + D-Mannitol [outside] => Pyruvate [inside] + D-mannitol, 1-(dihydrogenphosphate) [inside]
  rxn05647: Phosphoenolpyruvate [inside] + Salicin [outside] => Pyruvate [inside] + Salicin-6P [inside]
  rxn05655: Phosphoenolpyruvate [inside] + Sucrose [outside] <=> Pyruvate [inside] + 6-Phosphosucrose [inside]
  rxn10184: Phosphoenolpyruvate [inside] + Sorbitol [outside] => Pyruvate [inside] + D-glucitol 6-phosphate [inside]
Phosphoenolpyruvate-protein phosphotransferase of PTS system (EC 2.7.3.9)
  rxn02005: Phosphoenolpyruvate [inside] + TRHL [outside] => Pyruvate [inside] + Trehalose 6-phosphate [inside]
  rxn05226: D-Glucose [outside] + Phosphoenolpyruvate [inside] => Pyruvate [inside] + D-glucose-6-phosphate [inside]
  rxn05485: Phosphoenolpyruvate [inside] + N-Acetyl-D-glucosamine [outside] <=> Pyruvate [inside] + N-Acetyl-D-glucosamine 6-phosphate [inside]
  rxn05501: Phosphoenolpyruvate [inside] + Ursin [outside] => Pyruvate [inside] + Arbutin-6P [inside]
  rxn05560: Phosphoenolpyruvate [inside] + D-Fructose [outside] => Pyruvate [inside] + D-fructose-1-phosphate [inside]
  rxn05567: Phosphoenolpyruvate [inside] + Dulcose [outside] <=> Pyruvate [inside] + Galactitol 1-phosphate [inside]
  rxn05569: Phosphoenolpyruvate [inside] + GLUM [outside] <=> Pyruvate [inside] + D-Glucosamine phosphate [inside]
  rxn05607: Phosphoenolpyruvate [inside] + Maltose [outside] => Pyruvate [inside] + maltose-6-phosphate [inside]
  rxn05610: Phosphoenolpyruvate [inside] + D-Mannose [outside] => Pyruvate [inside] + D-mannose-6-phosphate [inside]
  rxn05617: Phosphoenolpyruvate [inside] + D-Mannitol [outside] => Pyruvate [inside] + D-mannitol, 1-(dihydrogenphosphate) [inside]
  rxn05647: Phosphoenolpyruvate [inside] + Salicin [outside] => Pyruvate [inside] + Salicin-6P [inside]
  rxn05655: Phosphoenolpyruvate [inside] + Sucrose [outside] <=> Pyruvate [inside] + 6-Phosphosucrose [inside]
  rxn10184: Phosphoenolpyruvate [inside] + Sorbitol [outside] => Pyruvate [inside] + D-glucitol 6-phosphate [inside]
PTS system, N-acetylglucosamine-specific IIB component (EC 2.7.1.69)
  rxn05485: Phosphoenolpyruvate [inside] + N-Acetyl-D-glucosamine [outside] <=> Pyruvate [inside] + N-Acetyl-D-glucosamine 6-phosphate [inside]
PTS system, N-acetylglucosamine-specific IIC component (EC 2.7.1.69)
  rxn05485: Phosphoenolpyruvate [inside] + N-Acetyl-D-glucosamine [outside] <=> Pyruvate [inside] + N-Acetyl-D-glucosamine 6-phosphate [inside]
PTS system, galactitol-specific IIA component (EC 2.7.1.69)
  rxn05567: Phosphoenolpyruvate [inside] + Dulcose [outside] <=> Pyruvate [inside] + Galactitol 1-phosphate [inside]
PTS system, galactitol-specific IIB component (EC 2.7.1.69)
  rxn05567: Phosphoenolpyruvate [inside] + Dulcose [outside] <=> Pyruvate [inside] + Galactitol 1-phosphate [inside]
PTS system, galactitol-specific IIC component (EC 2.7.1.69)
  rxn05567: Phosphoenolpyruvate [inside] + Dulcose [outside] <=> Pyruvate [inside] + Galactitol 1-phosphate [inside]
PTS system, sucrose-specific IIB component (EC 2.7.1.69)
  rxn05655: Phosphoenolpyruvate [inside] + Sucrose [outside] <=> Pyruvate [inside] + 6-Phosphosucrose [inside]
PTS system, sucrose-specific IIC component (EC 2.7.1.69)
  rxn05655: Phosphoenolpyruvate [inside] + Sucrose [outside] <=> Pyruvate [inside] + 6-Phosphosucrose [inside]
Adenosylcobinamide amidohydrolase (EC 3.5.1.90)
  rxn03541: 1-Aminopropan-2-ol + Adenosylcobyric acid <=> H2O + Adenosyl cobinamide
Phosphate ABC transporter, periplasmic phosphate-binding protein PstS (TC 3.A.1.7.1)
  rxn05145: H2O [inside] + ATP [inside] + Phosphate [outside] => ADP [inside] + 2 Phosphate [inside] + H+ [inside]
Phosphate transport ATP-binding protein PstB (TC 3.A.1.7.1)
  rxn05145: H2O [inside] + ATP [inside] + Phosphate [outside] => ADP [inside] + 2 Phosphate [inside] + H+ [inside]
Phosphate transport system permease protein PstA (TC 3.A.1.7.1)
  rxn05145: H2O [inside] + ATP [inside] + Phosphate [outside] => ADP [inside] + 2 Phosphate [inside] + H+ [inside]
Phosphate transport system permease protein PstC (TC 3.A.1.7.1)
  rxn05145: H2O [inside] + ATP [inside] + Phosphate [outside] => ADP [inside] + 2 Phosphate [inside] + H+ [inside]
Low-affinity inorganic phosphate transporter
  rxn05312: Phosphate [outside] + H+ [outside] <=> Phosphate [inside] + H+ [inside]
  rxn11268: PPi [outside] + H+ [outside] <=> PPi [inside] + H+ [inside]
Probable low-affinity inorganic phosphate transporter
  rxn05312: Phosphate [outside] + H+ [outside] <=> Phosphate [inside] + H+ [inside]
  rxn11268: PPi [outside] + H+ [outside] <=> PPi [inside] + H+ [inside]
Ammonium transporter
  rxn05466: NH3 [outside] <=> NH3 [inside]
PTS system, beta-glucoside-specific IIA component (EC 2.7.1.69)
  rxn05501: Phosphoenolpyruvate [inside] + Ursin [outside] => Pyruvate [inside] + Arbutin-6P [inside]
  rxn05647: Phosphoenolpyruvate [inside] + Salicin [outside] => Pyruvate [inside] + Salicin-6P [inside]
PTS system, beta-glucoside-specific IIB component (EC 2.7.1.69)
  rxn05501: Phosphoenolpyruvate [inside] + Ursin [outside] => Pyruvate [inside] + Arbutin-6P [inside]
  rxn05647: Phosphoenolpyruvate [inside] + Salicin [outside] => Pyruvate [inside] + Salicin-6P [inside]
PTS system, beta-glucoside-specific IIC component (EC 2.7.1.69)
  rxn05501: Phosphoenolpyruvate [inside] + Ursin [outside] => Pyruvate [inside] + Arbutin-6P [inside]
  rxn05647: Phosphoenolpyruvate [inside] + Salicin [outside] => Pyruvate [inside] + Salicin-6P [inside]
PTS system, cellobiose-specific IIA component (EC 2.7.1.69)
  rxn05518: Phosphoenolpyruvate [inside] + CELB [outside] => Pyruvate [inside] + cellobiose 6-phoshate [inside]
PTS system, cellobiose-specific IIB component (EC 2.7.1.69)
  rxn05518: Phosphoenolpyruvate [inside] + CELB [outside] => Pyruvate [inside] + cellobiose 6-phoshate [inside]
PTS system, cellobiose-specific IIC component (EC 2.7.1.69)
  rxn05518: Phosphoenolpyruvate [inside] + CELB [outside] => Pyruvate [inside] + cellobiose 6-phoshate [inside]
Formate efflux transporter (TC 2.A.44 family)
  rxn05559: Formate [outside] + H+ [outside] <=> Formate [inside] + H+ [inside]
formate/nitrite transporter family protein
  rxn05559: Formate [outside] + H+ [outside] <=> Formate [inside] + H+ [inside]
  rxn05625: H+ [outside] + Nitrite [outside] <=> H+ [inside] + Nitrite [inside]
PTS system, fructose-specific IIA component (EC 2.7.1.69)
  rxn05560: Phosphoenolpyruvate [inside] + D-Fructose [outside] => Pyruvate [inside] + D-fructose-1-phosphate [inside]
PTS system, fructose-specific IIB component (EC 2.7.1.69)
  rxn05560: Phosphoenolpyruvate [inside] + D-Fructose [outside] => Pyruvate [inside] + D-fructose-1-phosphate [inside]
PTS system, fructose-specific IIC component (EC 2.7.1.69)
  rxn05560: Phosphoenolpyruvate [inside] + D-Fructose [outside] => Pyruvate [inside] + D-fructose-1-phosphate [inside]
PTS system, fructose-specific IID component (EC 2.7.1.69)
  rxn05560: Phosphoenolpyruvate [inside] + D-Fructose [outside] => Pyruvate [inside] + D-fructose-1-phosphate [inside]
D-serine/D-alanine/glycine transporter
  rxn05307: L-Serine [outside] + H+ [outside] <=> L-Serine [inside] + H+ [inside]
  rxn05494: H+ [outside] + D-Alanine [outside] <=> H+ [inside] + D-Alanine [inside]
  rxn05582: Glycine [outside] + H+ [outside] <=> Glycine [inside] + H+ [inside]
  rxn05649: H+ [outside] + D-Serine [outside] <=> H+ [inside] + D-Serine [inside]
PTS system, mannitol-specific IIA component (EC 2.7.1.69)
  rxn05617: Phosphoenolpyruvate [inside] + D-Mannitol [outside] => Pyruvate [inside] + D-mannitol, 1-(dihydrogenphosphate) [inside]
PTS system, mannitol-specific IIB component (EC 2.7.1.69)
  rxn05617: Phosphoenolpyruvate [inside] + D-Mannitol [outside] => Pyruvate [inside] + D-mannitol, 1-(dihydrogenphosphate) [inside]
PTS system, mannitol-specific IIC component (EC 2.7.1.69)
  rxn05617: Phosphoenolpyruvate [inside] + D-Mannitol [outside] => Pyruvate [inside] + D-mannitol, 1-(dihydrogenphosphate) [inside]
Anaerobic C4-dicarboxylate transporter DcuB
  rxn05217: L-Aspartate [outside] + H+ [outside] <=> L-Aspartate [inside] + H+ [inside]
  rxn05508: H+ [outside] + L-Asparagine [outside] <=> H+ [inside] + L-Asparagine [inside]
  rxn05561: H+ [outside] + Fumarate [outside] <=> H+ [inside] + Fumarate [inside]
  rxn05605: H+ [outside] + L-Malate [outside] <=> H+ [inside] + L-Malate [inside]
  rxn05654: Succinate [outside] + H+ [outside] <=> Succinate [inside] + H+ [inside]
C4-dicarboxylate transport protein
  rxn05561: H+ [outside] + Fumarate [outside] <=> H+ [inside] + Fumarate [inside]
  rxn05605: H+ [outside] + L-Malate [outside] <=> H+ [inside] + L-Malate [inside]
  rxn05654: Succinate [outside] + H+ [outside] <=> Succinate [inside] + H+ [inside]
C4-dicarboxylate transporter DcuC (TC 2.A.61.1.1)
  rxn05561: H+ [outside] + Fumarate [outside] <=> H+ [inside] + Fumarate [inside]
  rxn05654: Succinate [outside] + H+ [outside] <=> Succinate [inside] + H+ [inside]
TRAP-type C4-dicarboxylate transport system, periplasmic component
  rxn05561: H+ [outside] + Fumarate [outside] <=> H+ [inside] + Fumarate [inside]
  rxn05654: Succinate [outside] + H+ [outside] <=> Succinate [inside] + H+ [inside]
Cytochrome c-type biogenesis protein DsbD, protein-disulfide reductase (EC 1.8.1.8)
  rxn06526: NADP + Protein dithiol <=> NADPH + H+ + Protein disulfide
ATP synthase A chain (EC 3.6.3.14)
  rxn10042: ADP [inside] + Phosphate [inside] + 4 H+ [outside] <=> H2O [inside] + ATP [inside] + 3 H+ [inside]
ATP synthase B chain (EC 3.6.3.14)
  rxn10042: ADP [inside] + Phosphate [inside] + 4 H+ [outside] <=> H2O [inside] + ATP [inside] + 3 H+ [inside]
ATP synthase C chain (EC 3.6.3.14)
  rxn10042: ADP [inside] + Phosphate [inside] + 4 H+ [outside] <=> H2O [inside] + ATP [inside] + 3 H+ [inside]
ATP synthase alpha chain (EC 3.6.3.14)
  rxn10042: ADP [inside] + Phosphate [inside] + 4 H+ [outside] <=> H2O [inside] + ATP [inside] + 3 H+ [inside]
ATP synthase beta chain (EC 3.6.3.14)
  rxn10042: ADP [inside] + Phosphate [inside] + 4 H+ [outside] <=> H2O [inside] + ATP [inside] + 3 H+ [inside]
ATP synthase delta chain (EC 3.6.3.14)
  rxn10042: ADP [inside] + Phosphate [inside] + 4 H+ [outside] <=> H2O [inside] + ATP [inside] + 3 H+ [inside]
ATP synthase epsilon chain (EC 3.6.3.14)
  rxn10042: ADP [inside] + Phosphate [inside] + 4 H+ [outside] <=> H2O [inside] + ATP [inside] + 3 H+ [inside]
ATP synthase gamma chain (EC 3.6.3.14)
  rxn10042: ADP [inside] + Phosphate [inside] + 4 H+ [outside] <=> H2O [inside] + ATP [inside] + 3 H+ [inside]
ATP synthase protein I
  rxn10042: ADP [inside] + Phosphate [inside] + 4 H+ [outside] <=> H2O [inside] + ATP [inside] + 3 H+ [inside]
AA3-600 quinol oxidase subunit I
  rxn10046: 0.5 O2 [inside] + 4 H+ [inside] + mql7 [inside] <=> H2O [inside] + 4 H+ [outside] + Menaquinone 7 [inside]
AA3-600 quinol oxidase subunit II
  rxn10046: 0.5 O2 [inside] + 4 H+ [inside] + mql7 [inside] <=> H2O [inside] + 4 H+ [outside] + Menaquinone 7 [inside]
AA3-600 quinol oxidase subunit IIII
  rxn10046: 0.5 O2 [inside] + 4 H+ [inside] + mql7 [inside] <=> H2O [inside] + 4 H+ [outside] + Menaquinone 7 [inside]
AA3-600 quinol oxidase subunit IV
  rxn10046: 0.5 O2 [inside] + 4 H+ [inside] + mql7 [inside] <=> H2O [inside] + 4 H+ [outside] + Menaquinone 7 [inside]
C4-dicarboxylate transporter DcuA
  rxn10155: L-Aspartate [outside] + 3 H+ [outside] <=> L-Aspartate [inside] + 3 H+ [inside]
  rxn10157: Succinate [outside] + 3 H+ [outside] <=> Succinate [inside] + 3 H+ [inside]
C4-dicarboxylate transporter DcuB
  rxn10155: L-Aspartate [outside] + 3 H+ [outside] <=> L-Aspartate [inside] + 3 H+ [inside]
  rxn10157: Succinate [outside] + 3 H+ [outside] <=> Succinate [inside] + 3 H+ [inside]
Multimodular transpeptidase-transglycosylase (EC 2.4.1.129) (EC 3.4.-.-)
  rxn10199: Undecaprenyl-diphospho-N-acetylmuramoyl--N-acetylglucosamine-L-ala-D-glu-meso-2-6-diaminopimeloyl-D-ala-D-ala + Peptidoglycan polymer (n-1 subunits) <=> H+ + Bactoprenyl diphosphate + Peptidoglycan polymer (n subunits)
Cytochrome c oxidase polypeptide I (EC 1.9.3.1)
  rxn00058: O2 + 4 Cytochrome c2+ <=> 2 H2O + 4 Cytochrome c3+
  rxn10043: 0.5 O2 [inside] + 4 H+ [inside] + 2 Cytochrome c2+ [inside] <=> H2O [inside] + 4 H+ [outside] + 2 Cytochrome c3+ [inside]
Cytochrome c oxidase polypeptide III (EC 1.9.3.1)
  rxn00058: O2 + 4 Cytochrome c2+ <=> 2 H2O + 4 Cytochrome c3+
  rxn10043: 0.5 O2 [inside] + 4 H+ [inside] + 2 Cytochrome c2+ [inside] <=> H2O [inside] + 4 H+ [outside] + 2 Cytochrome c3+ [inside]
Cytochrome c oxidase subunit CcoN (EC 1.9.3.1)
  rxn00058: O2 + 4 Cytochrome c2+ <=> 2 H2O + 4 Cytochrome c3+
Cytochrome c oxidase subunit CcoO (EC 1.9.3.1)
  rxn00058: O2 + 4 Cytochrome c2+ <=> 2 H2O + 4 Cytochrome c3+
Cytochrome c oxidase subunit CcoP (EC 1.9.3.1)
  rxn00058: O2 + 4 Cytochrome c2+ <=> 2 H2O + 4 Cytochrome c3+
Cytochrome c oxidase subunit CcoQ (EC 1.9.3.1)
  rxn00058: O2 + 4 Cytochrome c2+ <=> 2 H2O + 4 Cytochrome c3+
Cytochrome c oxidase, subunit IV (EC 1.9.3.1)
  rxn00058: O2 + 4 Cytochrome c2+ <=> 2 H2O + 4 Cytochrome c3+
  rxn10043: 0.5 O2 [inside] + 4 H+ [inside] + 2 Cytochrome c2+ [inside] <=> H2O [inside] + 4 H+ [outside] + 2 Cytochrome c3+ [inside]
Cytochrome c552 precursor (EC 1.7.2.2)
  rxn03978: 2 H2O + NH3 + 6 Cytochrome c3+ <=> H+ + Nitrite + 6 Cytochrome c2+
Formate/nitrite family of transporters
  rxn05625: H+ [outside] + Nitrite [outside] <=> H+ [inside] + Nitrite [inside]
Nitrate/nitrite transporter
  rxn05625: H+ [outside] + Nitrite [outside] <=> H+ [inside] + Nitrite [inside]
  rxn05627: H+ [outside] + Nitrate [outside] <=> H+ [inside] + Nitrate [inside]
Cytochrome c-type protein NapC
  rxn10120: H+ [outside] + Nitrate [inside] + Ubiquinol-8 [inside] <=> H2O [inside] + Nitrite [inside] + Ubiquinone-8 [inside]
Ferredoxin-type protein NapG (periplasmic nitrate reductase)
  rxn10120: H+ [outside] + Nitrate [inside] + Ubiquinol-8 [inside] <=> H2O [inside] + Nitrite [inside] + Ubiquinone-8 [inside]
Nitrate reductase cytochrome c550-type subunit
  rxn10120: H+ [outside] + Nitrate [inside] + Ubiquinol-8 [inside] <=> H2O [inside] + Nitrite [inside] + Ubiquinone-8 [inside]
Periplasmic nitrate reductase precursor (EC 1.7.99.4)
  rxn10120: H+ [outside] + Nitrate [inside] + Ubiquinol-8 [inside] <=> H2O [inside] + Nitrite [inside] + Ubiquinone-8 [inside]
  rxn10121: H+ [outside] + Nitrate [inside] + Menaquinol 8 [inside] => H2O [inside] + Nitrite [inside] + Menaquinone 8 [inside]
Polyferredoxin NapH (periplasmic nitrate reductase)
  rxn10120: H+ [outside] + Nitrate [inside] + Ubiquinol-8 [inside] <=> H2O [inside] + Nitrite [inside] + Ubiquinone-8 [inside]
Respiratory nitrate reductase alpha chain (EC 1.7.99.4)
  rxn10120: H+ [outside] + Nitrate [inside] + Ubiquinol-8 [inside] <=> H2O [inside] + Nitrite [inside] + Ubiquinone-8 [inside]
  rxn10121: H+ [outside] + Nitrate [inside] + Menaquinol 8 [inside] => H2O [inside] + Nitrite [inside] + Menaquinone 8 [inside]
Respiratory nitrate reductase beta chain (EC 1.7.99.4)
  rxn10120: H+ [outside] + Nitrate [inside] + Ubiquinol-8 [inside] <=> H2O [inside] + Nitrite [inside] + Ubiquinone-8 [inside]
  rxn10121: H+ [outside] + Nitrate [inside] + Menaquinol 8 [inside] => H2O [inside] + Nitrite [inside] + Menaquinone 8 [inside]
Respiratory nitrate reductase delta chain (EC 1.7.99.4)
  rxn10120: H+ [outside] + Nitrate [inside] + Ubiquinol-8 [inside] <=> H2O [inside] + Nitrite [inside] + Ubiquinone-8 [inside]
  rxn10121: H+ [outside] + Nitrate [inside] + Menaquinol 8 [inside] => H2O [inside] + Nitrite [inside] + Menaquinone 8 [inside]
Respiratory nitrate reductase gamma chain (EC 1.7.99.4)
  rxn10120: H+ [outside] + Nitrate [inside] + Ubiquinol-8 [inside] <=> H2O [inside] + Nitrite [inside] + Ubiquinone-8 [inside]
  rxn10121: H+ [outside] + Nitrate [inside] + Menaquinol 8 [inside] => H2O [inside] + Nitrite [inside] + Menaquinone 8 [inside]
Succinate dehydrogenase cytochrome b558 subunit
  rxn00288: Fumarate + FADH2 => FAD + Succinate
  rxn08527: Fumarate + Menaquinol 8 => Succinate + Menaquinone 8
  rxn08528: Fumarate + 2-Demethylmenaquinol 8 <=> Succinate + 2-Demethylmenaquinone 8
  rxn09272: Succinate + Ubiquinone-8 => Fumarate + Ubiquinol-8
  rxn10113: 0.5 O2 [inside] + 2.5 H+ [inside] + Ubiquinol-8 [inside] => H2O [inside] + 2.5 H+ [outside] + Ubiquinone-8 [inside]
  rxn10126: FADH2 + Ubiquinone-8 => FAD + Ubiquinol-8
  rxn10806: 0.5 O2 [inside] + 2 H+ [inside] + Menaquinol 8 [inside] => H2O [inside] + 2 H+ [outside] + Menaquinone 8 [inside]
Succinate dehydrogenase flavoprotein subunit (EC 1.3.99.1)
  rxn00288: Fumarate + FADH2 => FAD + Succinate
  rxn08527: Fumarate + Menaquinol 8 => Succinate + Menaquinone 8
  rxn08528: Fumarate + 2-Demethylmenaquinol 8 <=> Succinate + 2-Demethylmenaquinone 8
  rxn09272: Succinate + Ubiquinone-8 => Fumarate + Ubiquinol-8
  rxn10126: FADH2 + Ubiquinone-8 => FAD + Ubiquinol-8
Succinate dehydrogenase iron-sulfur protein (EC 1.3.99.1)
  rxn00288: Fumarate + FADH2 => FAD + Succinate
  rxn08527: Fumarate + Menaquinol 8 => Succinate + Menaquinone 8
  rxn08528: Fumarate + 2-Demethylmenaquinol 8 <=> Succinate + 2-Demethylmenaquinone 8
  rxn09272: Succinate + Ubiquinone-8 => Fumarate + Ubiquinol-8
  rxn10126: FADH2 + Ubiquinone-8 => FAD + Ubiquinol-8
Glutamate ABC transporter, periplasmic glutamine-binding protein
  rxn05146: H2O [inside] + ATP [inside] + L-Glutamate [outside] => ADP [inside] + Phosphate [inside] + L-Glutamate [inside] + H+ [inside]
Glutamate Aspartate periplasmic binding protein precursor gltI (TC 3.A.1.3.4)
  rxn05146: H2O [inside] + ATP [inside] + L-Glutamate [outside] => ADP [inside] + Phosphate [inside] + L-Glutamate [inside] + H+ [inside]
  rxn05152: H2O [inside] + ATP [inside] + L-Aspartate [outside] => ADP [inside] + Phosphate [inside] + L-Aspartate [inside] + H+ [inside]
Glutamate Aspartate transport ATP-binding protein gltL (TC 3.A.1.3.4)
  rxn05146: H2O [inside] + ATP [inside] + L-Glutamate [outside] => ADP [inside] + Phosphate [inside] + L-Glutamate [inside] + H+ [inside]
  rxn05152: H2O [inside] + ATP [inside] + L-Aspartate [outside] => ADP [inside] + Phosphate [inside] + L-Aspartate [inside] + H+ [inside]
Glutamate Aspartate transport system permease protein gltJ (TC 3.A.1.3.4)
  rxn05146: H2O [inside] + ATP [inside] + L-Glutamate [outside] => ADP [inside] + Phosphate [inside] + L-Glutamate [inside] + H+ [inside]
  rxn05152: H2O [inside] + ATP [inside] + L-Aspartate [outside] => ADP [inside] + Phosphate [inside] + L-Aspartate [inside] + H+ [inside]
Glutamate Aspartate transport system permease protein gltK (TC 3.A.1.3.4)
  rxn05146: H2O [inside] + ATP [inside] + L-Glutamate [outside] => ADP [inside] + Phosphate [inside] + L-Glutamate [inside] + H+ [inside]
  rxn05152: H2O [inside] + ATP [inside] + L-Aspartate [outside] => ADP [inside] + Phosphate [inside] + L-Aspartate [inside] + H+ [inside]
Proton/sodium-glutamate symport protein
  rxn05298: L-Glutamate [outside] + Na+ [outside] <=> L-Glutamate [inside] + Na+ [inside]
Sodium/glutamate symporter
  rxn05298: L-Glutamate [outside] + Na+ [outside] <=> L-Glutamate [inside] + Na+ [inside]
2-oxoglutarate/malate translocator
  rxn05207: L-Malate [outside] + Na+ [outside] <=> L-Malate [inside] + Na+ [inside]
  rxn05493: 2-Oxoglutarate [outside] + H+ [outside] <=> 2-Oxoglutarate [inside] + H+ [inside]
  rxn05605: H+ [outside] + L-Malate [outside] <=> H+ [inside] + L-Malate [inside]
Malate Na(+) symporter
  rxn05207: L-Malate [outside] + Na+ [outside] <=> L-Malate [inside] + Na+ [inside]
  rxn05208: H+ [inside] + L-Malate [inside] + D-Lactate [outside] + Na+ [outside] <=> H+ [outside] + L-Malate [outside] + D-Lactate [inside] + Na+ [inside]
  rxn05604: 2 H+ [outside] + L-Malate [outside] + L-Lactate [inside] + Na+ [inside] <=> 2 H+ [inside] + L-Malate [inside] + L-Lactate [outside] + Na+ [outside]
Na(+) H(+) antiporter subunit A (TC 2.A.63.1.2)
  rxn05209: H+ [inside] + Na+ [outside] <=> H+ [outside] + Na+ [inside]
Na(+) H(+) antiporter subunit A (TC 2.A.63.1.3)
  rxn05209: H+ [inside] + Na+ [outside] <=> H+ [outside] + Na+ [inside]
Na(+) H(+) antiporter subunit B (TC 2.A.63.1.2)
  rxn05209: H+ [inside] + Na+ [outside] <=> H+ [outside] + Na+ [inside]
Na(+) H(+) antiporter subunit B (TC 2.A.63.1.3)
  rxn05209: H+ [inside] + Na+ [outside] <=> H+ [outside] + Na+ [inside]
Na(+) H(+) antiporter subunit C (TC 2.A.63.1.2)
  rxn05209: H+ [inside] + Na+ [outside] <=> H+ [outside] + Na+ [inside]
Na(+) H(+) antiporter subunit C (TC 2.A.63.1.3)
  rxn05209: H+ [inside] + Na+ [outside] <=> H+ [outside] + Na+ [inside]
Na(+) H(+) antiporter subunit D (TC 2.A.63.1.3)
  rxn05209: H+ [inside] + Na+ [outside] <=> H+ [outside] + Na+ [inside]
Na(+) H(+) antiporter subunit E (TC 2.A.63.1.3)
  rxn05209: H+ [inside] + Na+ [outside] <=> H+ [outside] + Na+ [inside]
Na(+) H(+) antiporter subunit F (TC 2.A.63.1.2)
  rxn05209: H+ [inside] + Na+ [outside] <=> H+ [outside] + Na+ [inside]
Na(+) H(+) antiporter subunit F (TC 2.A.63.1.3)
  rxn05209: H+ [inside] + Na+ [outside] <=> H+ [outside] + Na+ [inside]
Na(+) H(+) antiporter subunit G (TC 2.A.63.1.2)
  rxn05209: H+ [inside] + Na+ [outside] <=> H+ [outside] + Na+ [inside]
Na(+) H(+) antiporter subunit G (TC 2.A.63.1.3)
  rxn05209: H+ [inside] + Na+ [outside] <=> H+ [outside] + Na+ [inside]
Na+/H+ antiporter
  rxn05209: H+ [inside] + Na+ [outside] <=> H+ [outside] + Na+ [inside]
Na+/H+ antiporter NhaA type
  rxn05209: H+ [inside] + Na+ [outside] <=> H+ [outside] + Na+ [inside]
Na+/H+ antiporter NhaC
  rxn05209: H+ [inside] + Na+ [outside] <=> H+ [outside] + Na+ [inside]
sodium/hydrogen exchanger family protein
  rxn05209: H+ [inside] + Na+ [outside] <=> H+ [outside] + Na+ [inside]
sodium/alanine symporter family protein
  rxn05215: L-Alanine [outside] + Na+ [outside] <=> L-Alanine [inside] + Na+ [inside]
Sodium/glutamine symporter glnT
  rxn05216: L-Glutamine [outside] + Na+ [outside] <=> L-Glutamine [inside] + Na+ [inside]
Glutamine ABC transporter, periplasmic glutamine-binding protein (TC 3.A.1.3.2)
  rxn05155: H2O [inside] + ATP [inside] + L-Glutamine [outside] => ADP [inside] + Phosphate [inside] + L-Glutamine [inside] + H+ [inside]
Glutamine transport ATP-binding protein glnQ (TC 3.A.1.3.2)
  rxn05155: H2O [inside] + ATP [inside] + L-Glutamine [outside] => ADP [inside] + Phosphate [inside] + L-Glutamine [inside] + H+ [inside]
Glutamine transport system permease protein glnP (TC 3.A.1.3.2)
  rxn05155: H2O [inside] + ATP [inside] + L-Glutamine [outside] => ADP [inside] + Phosphate [inside] + L-Glutamine [inside] + H+ [inside]
Multiple sugar ABC transporter, ATP-binding protein
  rxn05147: H2O [inside] + ATP [inside] + D-Glucose [outside] => ADP [inside] + Phosphate [inside] + D-Glucose [inside] + H+ [inside]
  rxn05170: H2O [inside] + ATP [inside] + Maltose [outside] => ADP [inside] + Phosphate [inside] + H+ [inside] + Maltose [inside]
  rxn05173: H2O [inside] + ATP [inside] + L-Arabinose [outside] => ADP [inside] + Phosphate [inside] + H+ [inside] + L-Arabinose [inside]
Multiple sugar ABC transporter, membrane-spanning permease protein MsmF
  rxn05147: H2O [inside] + ATP [inside] + D-Glucose [outside] => ADP [inside] + Phosphate [inside] + D-Glucose [inside] + H+ [inside]
  rxn05170: H2O [inside] + ATP [inside] + Maltose [outside] => ADP [inside] + Phosphate [inside] + H+ [inside] + Maltose [inside]
  rxn05173: H2O [inside] + ATP [inside] + L-Arabinose [outside] => ADP [inside] + Phosphate [inside] + H+ [inside] + L-Arabinose [inside]
Multiple sugar ABC transporter, membrane-spanning permease protein MsmG
  rxn05147: H2O [inside] + ATP [inside] + D-Glucose [outside] => ADP [inside] + Phosphate [inside] + D-Glucose [inside] + H+ [inside]
  rxn05170: H2O [inside] + ATP [inside] + Maltose [outside] => ADP [inside] + Phosphate [inside] + H+ [inside] + Maltose [inside]
  rxn05173: H2O [inside] + ATP [inside] + L-Arabinose [outside] => ADP [inside] + Phosphate [inside] + H+ [inside] + L-Arabinose [inside]
Multiple sugar ABC transporter, substrate-binding protein
  rxn05147: H2O [inside] + ATP [inside] + D-Glucose [outside] => ADP [inside] + Phosphate [inside] + D-Glucose [inside] + H+ [inside]
  rxn05170: H2O [inside] + ATP [inside] + Maltose [outside] => ADP [inside] + Phosphate [inside] + H+ [inside] + Maltose [inside]
  rxn05173: H2O [inside] + ATP [inside] + L-Arabinose [outside] => ADP [inside] + Phosphate [inside] + H+ [inside] + L-Arabinose [inside]
Glucose/mannose:H+ symporter GlcP
  rxn05225: D-Glucose [outside] + H+ [inside] + D-Mannose [inside] <=> D-Glucose [inside] + H+ [outside] + D-Mannose [outside]
  rxn05573: D-Glucose [outside] + H+ [outside] <=> D-Glucose [inside] + H+ [inside]
  rxn05611: H+ [outside] + D-Mannose [outside] <=> H+ [inside] + D-Mannose [inside]
PTS system, glucose-specific IIA component (EC 2.7.1.69)
  rxn05226: D-Glucose [outside] + Phosphoenolpyruvate [inside] => Pyruvate [inside] + D-glucose-6-phosphate [inside]
PTS system, glucose-specific IIB component (EC 2.7.1.69)
  rxn05226: D-Glucose [outside] + Phosphoenolpyruvate [inside] => Pyruvate [inside] + D-glucose-6-phosphate [inside]
PTS system, glucose-specific IIC component (EC 2.7.1.69)
  rxn05226: D-Glucose [outside] + Phosphoenolpyruvate [inside] => Pyruvate [inside] + D-glucose-6-phosphate [inside]
PTS system, maltose and glucose-specific IIB component (EC 2.7.1.69)
  rxn05226: D-Glucose [outside] + Phosphoenolpyruvate [inside] => Pyruvate [inside] + D-glucose-6-phosphate [inside]
  rxn05607: Phosphoenolpyruvate [inside] + Maltose [outside] => Pyruvate [inside] + maltose-6-phosphate [inside]
PTS system, maltose and glucose-specific IIC component (EC 2.7.1.69)
  rxn05226: D-Glucose [outside] + Phosphoenolpyruvate [inside] => Pyruvate [inside] + D-glucose-6-phosphate [inside]
  rxn05607: Phosphoenolpyruvate [inside] + Maltose [outside] => Pyruvate [inside] + maltose-6-phosphate [inside]
Heme ABC type transporter HtsABC, heme-binding protein
  rxn05148: H2O [inside] + ATP [inside] + Heme [outside] => ADP [inside] + Phosphate [inside] + Heme [inside] + H+ [inside]
  rxn05188: H2O [inside] + ATP [inside] + Ferrichrome [outside] => ADP [inside] + Phosphate [inside] + H+ [inside] + Ferrichrome [inside]
Heme ABC type transporter HtsABC, permease protein HtsB
  rxn05148: H2O [inside] + ATP [inside] + Heme [outside] => ADP [inside] + Phosphate [inside] + Heme [inside] + H+ [inside]
  rxn05188: H2O [inside] + ATP [inside] + Ferrichrome [outside] => ADP [inside] + Phosphate [inside] + H+ [inside] + Ferrichrome [inside]
Heme ABC type transporter HtsABC, permease protein HtsC
  rxn05148: H2O [inside] + ATP [inside] + Heme [outside] => ADP [inside] + Phosphate [inside] + Heme [inside] + H+ [inside]
  rxn05188: H2O [inside] + ATP [inside] + Ferrichrome [outside] => ADP [inside] + Phosphate [inside] + H+ [inside] + Ferrichrome [inside]
Manganese ABC transporter, ATP-binding protein SitB
  rxn05149: H2O [inside] + ATP [inside] + Mn2+ [outside] => ADP [inside] + Phosphate [inside] + Mn2+ [inside] + H+ [inside]
Manganese ABC transporter, inner membrane permease protein SitC
  rxn05149: H2O [inside] + ATP [inside] + Mn2+ [outside] => ADP [inside] + Phosphate [inside] + Mn2+ [inside] + H+ [inside]
Manganese ABC transporter, inner membrane permease protein SitD
  rxn05149: H2O [inside] + ATP [inside] + Mn2+ [outside] => ADP [inside] + Phosphate [inside] + Mn2+ [inside] + H+ [inside]
Manganese ABC transporter, periplasmic-binding protein SitA
  rxn05149: H2O [inside] + ATP [inside] + Mn2+ [outside] => ADP [inside] + Phosphate [inside] + Mn2+ [inside] + H+ [inside]
Manganese transport protein MntH
  rxn05618: Mn2+ [outside] + H+ [outside] <=> Mn2+ [inside] + H+ [inside]
Zinc ABC transporter, ATP-binding protein ZnuC
  rxn05150: H2O [inside] + ATP [inside] + Zn2+ [outside] => ADP [inside] + Phosphate [inside] + Zn2+ [inside] + H+ [inside]
Zinc ABC transporter, inner membrane permease protein ZnuB
  rxn05150: H2O [inside] + ATP [inside] + Zn2+ [outside] => ADP [inside] + Phosphate [inside] + Zn2+ [inside] + H+ [inside]
Zinc ABC transporter, periplasmic-binding protein ZnuA
  rxn05150: H2O [inside] + ATP [inside] + Zn2+ [outside] => ADP [inside] + Phosphate [inside] + Zn2+ [inside] + H+ [inside]
Cobalt-zinc-cadmium resistance protein CzcD
  rxn05315: Zn2+ [inside] + H+ [outside] + K+ [outside] <=> Zn2+ [outside] + H+ [inside] + K+ [inside]
  rxn05517: H+ [outside] + K+ [outside] + Cd2+ [inside] <=> H+ [inside] + K+ [inside] + Cd2+ [outside]
Lead, cadmium, zinc and mercury transporting ATPase (EC 3.6.3.3) (EC 3.6.3.5)
  rxn05516: H2O [inside] + ATP [inside] + Cd2+ [inside] => ADP [inside] + Phosphate [inside] + H+ [inside] + Cd2+ [outside]
  rxn10343: H2O [inside] + ATP [inside] + Hg2+ [inside] => ADP [inside] + Phosphate [inside] + H+ [inside] + Hg2+ [outside]
  rxn10344: H2O [inside] + ATP [inside] + Pb [inside] => ADP [inside] + Phosphate [inside] + H+ [inside] + Pb [outside]
Lysine-arginine-ornithine-binding periplasmic protein precursor (TC 3.A.1.3.1)
  rxn05151: H2O [inside] + ATP [inside] + L-Lysine [outside] => ADP [inside] + Phosphate [inside] + L-Lysine [inside] + H+ [inside]
  rxn05156: H2O [inside] + ATP [inside] + Ornithine [outside] => ADP [inside] + Phosphate [inside] + Ornithine [inside] + H+ [inside]

These steps belong to the SEED subsystem Transporters In Models.
Class: Experimental Subsystems (part 1 of 3)